NDUFAB1 (Homo sapiens): relations recorded in Comparative Toxicogenomics Database
Pathway Commons computed the links between genes from records about chemicals. Many just mean that two genes share a chemical or a treatment in the cited papers.

NDUFAB1 has its expression controlled by FGF2 [PMID 37664457].
NDUFAB1 has its state changed by AQP7 [PMID 11972053, 32406909]; AQP9 [PMID 11972053, 19341753, 32406909]; AS3MT [PMID 28537708, 32406909]; CTSL [PMID 23968587, 32406909]; GSTO1 [PMID 16930657, 32406909]; PNP [PMID 12928150, 19248796, 32406909]; SLCO1B1 [PMID 16479312, 32406909].
NDUFAB1 is affected by 2,3,7,8-tetrachlorodibenzodioxine [PMID 20106945, 21632981, 27913140, 32109520]; 4,4'-sulfonyldiphenol [PMID 31601247]; 4-hydroxyphenyl retinamide [PMID 16570282]; 5-fluorouracil [PMID 34151400]; Arsenic Trioxide [PMID 22521957, 29633893]; CGP 52608 [PMID 28238834]; Lactic Acid [PMID 30851411]; arsenite(3-) [PMID 32406909]; atrazine [PMID 22378314]; benzo[a]pyrene [PMID 17879257, 19770486, 22228805]; bisphenol A [PMID 25181051, 29275510, 30903817, 37567409, 37664457]; chloropicrin [PMID 26352163]; copper(II) sulfate [PMID 19549813]; cyclosporin A [PMID 27989131]; disodium selenite [PMID 18175754]; doxorubicin [PMID 29803840]; ivermectin [PMID 32959892]; lipopolysaccharide [PMID 31059760]; paracetamol [PMID 31059760]; perfluorooctanoic acid [PMID 26879310]; sodium arsenite [PMID 34032870]; thapsigargin [PMID 22378314]; tunicamycin [PMID 22378314]; valproic acid [PMID 25979313]; zidovudine [PMID 16894629].
NDUFAB1 is in a complex with G3BP1; RORA.